Reaction: NADH + H(+) + Dihydrokalafungin = Dihydrokalafungin dihydroquinone form + NAD(+)
Mass and charge balanced.
Compounds:
- NADH (MNXM10; chebi:57945), C21H27N7O14P2, charge -2, SMILES NC(=O)C1=CN([C@@H]2O[C@H](COP(=O)([O-])OP(=O)([O-])OC[C@H]3O[C@@H](N4C=NC5=C4N=CN=C5N)[C@H](O)[C@@H]3O)[C@@H](O)[C@H]2O)C=CC1
- H(+) (MNXM1; mnx:PROTON), H, charge 1, SMILES [H+]
- Dihydrokalafungin (MNXM3977; chebi:31491), C16H14O6, charge 0, SMILES C[C@H]1O[C@H](CC(=O)O)CC2=C1C(=O)C1=C(C=CC=C1O)C2=O
- Dihydrokalafungin dihydroquinone form (MNXM722966; chebi:81706), C16H16O6, charge 0, SMILES C[C@H]1O[C@H](CC(=O)O)CC2=C(O)C3=CC=CC(O)=C3C(O)=C21
- NAD(+) (MNXM8; chebi:57540), C21H26N7O14P2, charge -1, SMILES NC(=O)C1=CC=C[N+]([C@@H]2O[C@H](COP(=O)([O-])OP(=O)([O-])OC[C@H]3O[C@@H](N4C=NC5=C4N=CN=C5N)[C@H](O)[C@@H]3O)[C@@H](O)[C@H]2O)=C1

The same reaction in each source database:
- KEGG: Dihydrokalafungin + NADH + H+ <=> Dihydrokalafungin dihydroquinone form + NAD+
- ModelSEED: NADH + H+ + Dihydrokalafungin = NAD + Dihydrokalafungin dihydroquinone form

Names: R09312

Source identifiers: KEGG R09312, ModelSEED rxn16161
MetaNetX MNXR139690
